MNXR169200: reaction in the MetaNetX namespace

Reaction: GDP + beta-D-galactosyl-(1->4)-N-acetyl-beta-D-glucosaminyl-(1->3)-beta-D-galactosyl-(1->4)-[alpha-L-fucosyl-(1->3)]-N-acetyl-beta-D-glucosaminyl-(1->3)-beta-D-galactosyl-(1->4)-beta-D-glucosyl-(1<->1')-ceramide + H(+) = GDP-beta-L-fucose + a neolactoside nLc6Cer
Mass and charge balanced.

The same reaction in each source database:
- Rhea 48364: a neolactoside nLc6Cer + GDP-beta-L-fucose = beta-D-galactosyl-(1->4)-N-acetyl-beta-D-glucosaminyl-(1->3)-beta-D-galactosyl-(1->4)-[alpha-L-fucosyl-(1->3)]-N-acetyl-beta-D-glucosaminyl-(1->3)-beta-D-galactosyl-(1->4)-beta-D-glucosyl-(1<->1')-ceramide + GDP + H(+)
